Butyrylthiocholine
Macaca fascicularis, Comparative Toxicogenomics Database, MeSH D002092

Interactions in context:
- BCHE protein results in increased hydrolysis of Butyrylthiocholine (PMID 22407886)
